FERONIA Receptor Kinase Integrates with Hormone Signaling to Regulate Plant Growth, Development, and Responses to Environmental Stimuli
FERONIA Receptor Kinase Integrates with Hormone Signaling to Regulate Plant Growth, Development, and Responses to Environmental Stimuli. Yinhuan Xie, et al. Int J Mol Sci. 2022 Apr;23(7):3730. PMC8998941, F1

Schematic representation of the roles of FER in auxin-induced cell elongation and root hair growth. Two pathways have been reported to depict the roles of FER in auxin-induced root hair growth. In the first one, in the right side of the figure, FER regulates NADPH oxidase-dependent ROS accumulation through RAC/ROP to participate in auxin-induced root hair growth []. Specifically, the FER–ROPGEF module preferentially binds RAC/ROP in a GDP-dependent manner; upon signal activation, activated GTP-bound RAC/ROPs interact with NADPH oxidase to mediate ROS production, leading to root hair growth []. Additionally, LLG1 is a key component of the FER–ROPGEF–RAC/ROP signaling complex []. In the second pathway, on the left side of the figure, auxin regulates cell elongation by modulating the apoplast acidification in a FER-dependent manner. Specifically by binding its RALF ligand, FER induces phosphorylation of plasma membrane-localized H+-ATPase to inhibit proton transportation into the apoplast [].
